# evolved beta-galactosidase subunit beta
KEGG ortholog K12112
Symbol: ebgC

Reactions catalysed
Lactose + H2O <=> alpha-D-Glucose + D-Galactose (R01678)

Pathways
Galactose metabolism (map00052)
Other glycan degradation (map00511)
Metabolic pathways (map01100)

Genes in model organisms
Escherichia coli K-12 MG1655: ebgC

Cross-references
COG: COG2731
